Type: microRNA
Organism: Homo sapiens

Targets:
[this microRNA] destabilizes EDNRA by post transcriptional regulation. PMID 26675258
[this microRNA] destabilizes VCAN by post transcriptional regulation. PMID 37032373

Regulator: miRNA-30a-5p
Identifier: URS000043D1A9_9606